# Dendrobium
KEGG drug D09152

Properties
* Source: Dendrobium officinale, Dendrobium nobile
* Component: Dendrobine, 6-Hydroxydendrobine, Dendroxine, 6-Hydroxydendroxine, 4-Hydroxydendroxine, Dendrine, Dendramine, Nobilonine, Nobilomethylene

Efficacy
* Analeptic, Anti-inflammatory

Classification
* Risk category of Japanese OTC drugs > Second-class OTC drugs > Crude drugs > Dendrobium
* Risk category of Japanese OTC drugs > Third-class OTC drugs > Crude drugs > Dendrobium
* Traditional Chinese Medicine in Japan > Crude drugs > Drugs for replenishing Ying > Drugs for replenishing Ying
* Crude drugs > Monocot plants > Ruscaceae (lily-of-the-valley family)

Comment
* Ruscaceae (lily-of-the-valley family) Dendrobium stem

Cross-references
* PubChem: 96025832
